Pathway figure: Reduced Retinoblastoma Protein Expression Is Associated with Decreased Patient Survival in Medullary Thyroid Cancer
Paper: Reduced Retinoblastoma Protein Expression Is Associated with Decreased Patient Survival in Medullary Thyroid Cancer. Anisley Valenciaga, et al. Thyroid. 2017 Dec 1;27(12):1523-1533. PMC5734142, F1
Automatic matches of the figure's words to Homo sapiens gene names (unchecked): RET, CDK1, CDK6, CDK4, CDK2

Caption: CDK/RB pathway and its regulators. Retinoblastoma (RB) is phosphorylated through G1 phase by cyclin/CDK complexes, resulting in inactivation. Hyperphosphorylated RB by CDKs releases E2F transcription factors, allowing for cell-cycle progression. Activated RET can induce MAPK activation, which increases cyclin D production. Both families of CDKIs are negative regulators of the pathway. Activation of p53 promotes p21 transcription, further inhibiting cell-cycle progression.
